A KEGG ortholog group

[Functional classification]
* KEGG Orthology (KO) > Not Included in Pathway or Brite > Unclassified: metabolism > Enzymes with EC numbers
* Enzymes > 1. Oxidoreductases > 1.1  Acting on the CH-OH group of donors > 1.1.98  With other, known, physiological acceptors > 1.1.98.4  F420H2:quinone oxidoreductase

The ortholog described above: F420H2:quinone oxidoreductase subunit I
KEGG ortholog K22176
Symbol: fqoI
EC: 1.1.98.4

[Cross-references]
* COG: COG1143
* GO: 0052755

[References]
* Bruggemann H et al. Structure of the F420H2:quinone oxidoreductase of Archaeoglobus fulgidus identification and overproduction of the F420H2-oxidizing subunit. Eur J Biochem 267:5810-4 (2000) doi:10.1046/j.1432-1327.2000.01657.x
